dsl-6
Organism: Caenorhabditis elegans

Receptors in cell-cell communication lists:
1. glp-1 (Protein glp-1): listed by Armingol 2022; Notch signaling; membrane-bound; DLL to Notch; literature supported
2. lin-12 (Protein lin-12): listed by Armingol 2022; Notch signaling; membrane-bound; DLL to Notch; literature supported